CUL9 (cullin 9)
Signalling relations curated in SPIKE. Organism: Homo sapiens.

- Interacts with: SRC [PMID 17474147]; PLXNB3 (Y2H) [PMID 12421765]; NCOA1 [PMID 17474147]